IL2RG+IL9R
Organism: Homo sapiens
Identifier: complex of P31785_Q01113

Regulation collected from pathway and interaction resources:
IL9 (Interleukin-9) acts on IL2RG+IL9R [CellChatDB, CellPhoneDB, DLRP, HPMR, ICELLNET; PMID 11588013, 9535918, 15546386]

Intercellular roles and location: adhesion, cell adhesion, cell surface, extracellular, plasma membrane, plasma membrane transmembrane, receptor, transmembrane